Organism: Mus musculus

Ligands in cell-cell communication lists:
Tslp (Thymic stromal lymphopoietin): listed by LIANA mouse consensus

Receptor: Crlf2+Il7r